Methylguanidine
Homo sapiens, Comparative Toxicogenomics Database, MeSH D008760

Effects on cell and tissue processes:
- [Hydrogen Peroxide affects protein metabolic process] which results in increased abundance of Methylguanidine, in Myocytes, Cardiac, Cell Line, Transformed (PMID 35227738)
